IL17RB: innate immunity interactions
Curated in InnateDB. Organism: Homo sapiens.

Complex of 3 interactors (physical association). surface plasmon resonance, PMID 19838198
IL17RB interacts with IL17B (physical association). anti tag coimmunoprecipitation, PMID 11058597; surface plasmon resonance, PMID 10749887; fluorescence-activated cell sorting, epithelial cell, embryonic kidney cell line, PMID 10749887; coimmunoprecipitation, PMID 10749887
IL17RB interacts with IL17RD (physical association). anti tag coimmunoprecipitation, epithelial cell, embryonic kidney cell line, PMID 19079364; anti bait coimmunoprecipitation, epithelial cell, embryonic kidney cell line, PMID 19079364
IL25 interacts with IL17RB (physical association). fluorescence-activated cell sorting, epithelial cell, embryonic kidney cell line, PMID 11058597; pull down, PMID 11058597